Dhurrin (cpd03062) in ModelSEED biochemistry

formula C14H17NO7, charge 0, mass 311.0; SMILES N#C[C@@H](O[C@@H]1O[C@H](CO)[C@@H](O)[C@H](O)[C@H]1O)c1ccc(O)cc1; InChIKey NVLTYOJHPBMILU-YOVYLDAJSA-N

Synonyms: (2S)-(beta-D-glucopyranosyloxy)(4-hydroxyphenyl)acetonitrile; (S)-(beta-D-glucopyranosyloxy)(4-hydroxyphenyl)acetonitrile; (S)-4-Hydroxymandelonitrile beta-D-glucoside; (S)-4-hydroxymandelonitrile-beta-D-glucoside; (alphaS)-alpha-(beta-D-glucopyranosyloxy)-4-hydroxybenzeneacetonitrile; beta-D-glucopyranosyloxy-(S)-p-hydroxymandelonitrile; p-hydroxy-S-mandelonitrile-beta-D-glucopyranoside

KEGG C05143; MetaCyc CPD-1042; ChEBI 27826

Formed in:
- UDP-glucose + (S)-4-Hydroxymandelonitrile <=> UDP + H+ + Dhurrin (rxn02991, EC 2.4.1.85)
- (S)-4-Hydroxymandelonitrile + UDP-GLUCOSE <=> UDP + H+ + Dhurrin (rxn24291, EC 2.4.1.85)
Consumed in:
- H2O + Dhurrin <=> beta-D-Glucose + (S)-4-Hydroxymandelonitrile (rxn25680, EC 3.2.1.-)
- H2O + Dhurrin <=> D-Glucose + (S)-4-Hydroxymandelonitrile (rxn44037)